Organism: Pyrococcus horikoshii (strain ATCC 700860 / DSM 12428 / JCM 9974 / NBRC 100139 / OT-3)

Sub-pathway: S-adenosyl-L-methionine from L-methionine
Step 1 of 1: S-adenosylmethionine synthase, gene mat (PH1824), UniProt O59488, EC 2.5.1.6
  L-methionine + ATP + H2O = S-adenosyl-L-methionine + phosphate + diphosphate [RHEA:21080]
  Cofactors: Mg(2+)
  Function: Catalyzes the formation of S-adenosylmethionine from methionine and ATP.

Pathway: S-adenosyl-L-methionine biosynthesis (amino-acid biosynthesis) in Pyrococcus horikoshii (strain ATCC 700860 / DSM 12428 / JCM 9974 / NBRC 100139 / OT-3).
